Automatic matches of the figure's words to Homo sapiens gene names (unchecked): ROR2, ROR1, APC, LRP6, LRP5
Automatic matches of the figure's words to Mus musculus gene names (unchecked): Ror2, Ror1, Wnt5a, Apc, Lrp6, Lrp5, ba, Wnt3a

Caption: Figure
Paper: Noncanonical Wnt5a Signaling Suppresses Hippo/TAZ-Mediated Osteogenesis Partly Through the Canonical Wnt Pathway in SCAPs. Yajing Fu, et al. Drug Des Devel Ther. 2022;16:469-483. PMC8882979, F1
Pathway figure: Noncanonical Wnt5a Signaling Suppresses Hippo/TAZ-Mediated Osteogenesis Partly Through the Canonical Wnt Pathway in SCAPs
